The Endoplasmic Reticulum Retention Receptor (KDELR) Family (TC 9.B.191)
============================================================

Transporter Classification Database family. Class 9: Incompletely Characterized Transport Systems; subclass 9.B: Putative transport proteins. Superfamily: Transporter-Opsin-G protein-coupled receptor (TOG) Superfamily.

The endoplasmic reticulum (ER)-Golgi system has been studied using biochemical, genetic, electron and light microscopic techniques leading to an understanding of many aspects of trafficking from the ER to the Golgi apparatus (Murshid and Presley 2004). This includes some of the signals and mechanisms for selective retention and retrieval of ER resident proteins and export of cargo proteins. Proteins that leave the ER emerge in 'export complexes' or ER 'exit sites' and accumulate in pleiomorphic transport carriers referred to as VTCs or intermediate compartments. These structures then transit from the ER to the Golgi apparatus along microtubules using the dynein/dynactin motor and fuse with the cis cisterna of the Golgi apparatus. Many proteins (including vSNAREs, ERGIC53/p58 and the KDEL receptor) must cycle back to the ER from pre-Golgi intermediates or the Golgi. Murshid and Presley 2004 considered a model suggesting that this cycling occurs via 50-nm COPI-coated vesicles and in vivo evidence that suggests that retrograde trafficking may occur via tubular structures. Intracellular membrane transport involves the coordinated engagement of a series of organelles and molecular machineries that ensure that proteins are delivered to their correct cellular locations.

Due to its central position in the secretory pathway and to the large amounts of signaling molecules associated with it, the Golgi complex plays a role in this regulation. The generation of autonomous signaling by the Golgi complex in response to the arrival of cargo from the endoplasmic reticulum (ER) allows that cargo moving from the ER to the Golgi activates a series of signaling pathways. This regulatory mechanism is called the Golgi control system (Cancino et al. 2013). A key player in this control system is the KDEL receptor, which retrieves chaperones back to the endoplasmic reticulum and behaves as a signaling receptor. The KDEL receptor regulates pathways involved in the maintenance of the homeostatic transport apparatus, in particular, of the Golgi complex.

The KDELR determines the specificity of the luminal ER protein retention system and is required for normal vesicular traffic through the Golgi as well as retreval from the Golgi back to the ER. Retrieval of ER luminal proteins from the Golgi is possible via the pH-dependent recognition of a carboxyl-terminal Lys-Asp-Glu-Leu (KDEL) signal in the substrate protein by the KDEL receptor. The crystal structures of the chicken KDEL receptor in the apo ER state and the KDEL-bound Golgi state have been solved (Bräuer et al. 2019). They show a transporter-like architecture that undergoes conformational changes upon KDEL binding with a pH-dependent interaction network crucial for recognition of the carboxyl terminus of the KDEL signal in the target protein. The structures explain how these features create a pH-dependent retrieval system in the secretory pathway (Bräuer et al. 2019).

KDELRs are ubiquitous seven-transmembrane domain proteins encoded by three mammalian genes. They bind to and retro-transport endoplasmic reticulum (ER)-resident proteins with a C-terminal Lys-Asp-Glu-Leu (KDEL) sequence or variants thereof (Cela et al. 2022). In doing this, KDELRs participate in the ER quality control of newly synthesized proteins and the unfolded protein response. The binding of KDEL proteins to KDELRs initiate signaling cascades involving three alpha subunits of heterotrimeric G proteins, Src family kinases, protein kinases A (PKAs), and mitogen-activated protein kinases (MAPKs). These signaling pathways coordinate membrane trafficking flows between secretory compartments and control the degradation of the extracellular matrix (ECM), an important step in cancer progression (Cela et al. 2022).